Organism: Homo sapiens

Ligands in cell-cell communication lists:
1. LY6G5C (Lymphocyte antigen 6 complex locus protein G5c): listed by LRdb, Ramilowski 2015, iTALK; putative

Receptor: TMEM8A